# LINC complex, SUN1-SYNE4 variant
Organism: Homo sapiens
Complex Portal accession: CPX-7675
Also called: SUN1-Nesprin4 complex; SUN1-KASH4 complex; Linker of Nucleoskeleton and Cytoskeleton complex
Assembly: Heterododecamer

Forms immediately below the outer nuclear membrane and traverses the nuclear envelope to mechanically couple cytoskeletal and nuclear components across the nuclear envelope, allowing the transmission of force. SYNE4 interacts with the motor protein kinesin and consequently, with the microtubule network.

Properties: Forms a 6:6 complex in which two constituent 3:3 complexes, two SUN trimers and three KASH dimers, are joined by a hinge formed by SUN's trimeric C-terminal heads interacting head-to-head..SUN proteins cross the approximately 50 nm peri-nuclear space and the inner nuclear membrane, enabling their N-termini to bind to nuclear structures. KASH domain proteins cross the outer nuclear membrane and have large cytoplasmic extensions to enable their N-termini to bind to the cytoskeleton. Higher order assemblies allow the formation of a branched LINC complex network. The 6:6 SUN-SYNE4 complex is further linked by three interface spanning zinc-sites, each coordinated by opposing SYNE4 molecules.

Gene Ontology: meiotic nuclear membrane microtubule tethering complex (GO:0034993); cytoskeleton-nuclear membrane anchor activity (GO:0140444)

Components:
- zinc(2+) (CHEBI:29105), 3 copies
- SUN1 (SUN domain-containing protein 1, UniProt O94901), 6 copies
- SYNE4 (Nesprin-4, UniProt Q8N205), 6 copies

PDB structures: 6R16
Evidence: physical interaction evidence used in manual assertion (ECO:0000353); intact:EBI-42470519
References: PMID 33393904, PMID 22632968, PMID 33058875